Pathway figure: Autophagy regulates p62/SQSTM1 levels to control multiple pro-oncogenic signaling pathways
Paper: ‘Doubling down’ on the autophagy pathway to suppress tumor growth. Andrew M. Leidal, et al. Genes Dev. 2014 Jun 1;28(11):1137-1139. PMC4052759, F1
Text mining of the figure suggests these Homo sapiens genes: ULK1, ATG13, ATG101, ATG7, ATG5, ATG12, MTOR, KEAP1
Text mining of the figure suggests these Mus musculus genes: Ulk1, Atg13, Atg101, Atg7, Atg5, Atg12, Mtor, It, Keap1

Caption: Autophagy regulates p62/SQSTM1 levels to control multiple pro-oncogenic signaling pathways. (Top panel) The formation of autophagosomes is controlled at the initiation stage by the coordinated action of the ULK1–FIP200–ATG13–ATG101 and Beclin1–Vps34 signaling complexes and enzymes, including ATG7 and ATG5–ATG12, that function to lipidate LC3. Selective autophagy receptors, including p62, interact with the autophagosome membrane and are sequestered from the cytosol along with their cargos upon membrane closure. Fusion of the autophagosome with lysosomes triggers the degradation of sequestered cargo, enabling the basic constituents of digested material to be recycled by the cells. (Bottom panel) Loss of essential autophagy genes, such as FIP200 or ATG7, attenuates the autophagy pathway and results in the accumulation of both selective autophagy receptors and cargo. Increased p62 potentiates NF-κB signaling and the elaboration of protumorigenic inflammatory cytokines. Defects in p62 clearance by the autophagy pathway may also reinforce pro-oncogenic signaling through the activation of mTOR and NRF2, which respectively control cellular growth and antioxidant response pathways.
